RHEA:74887: 2',3'-cGAMP(in) + ATP + H2O = 2',3'-cGAMP(out) + ADP + phosphate + H(+)

Left side:
- 2',3'-cGAMP [2'-3'-cGAMP(2−)] (inside): CHEBI:143093; formula C20H22N10O13P2, charge -2; SMILES Nc1nc2c(ncn2[C@@H]2O[C@@H]3COP(=O)([O-])O[C@H]4[C@@H](O)[C@H](n5cnc6c(N)ncnc65)O[C@@H]4COP(=O)([O-])O[C@@H]2[C@@H]3O)c(=O)[nH]1
- ATP [ATP(4−)]: CHEBI:30616; formula C10H12N5O13P3, charge -4; SMILES Nc1ncnc2c1ncn2[C@@H]1O[C@H](COP(=O)([O-])OP(=O)([O-])OP(=O)([O-])[O-])[C@@H](O)[C@H]1O
- H2O [water]: CHEBI:15377; formula H2O, charge 0; SMILES O
Right side:
- 2',3'-cGAMP [2'-3'-cGAMP(2−)] (outside): CHEBI:143093; formula C20H22N10O13P2, charge -2; SMILES Nc1nc2c(ncn2[C@@H]2O[C@@H]3COP(=O)([O-])O[C@H]4[C@@H](O)[C@H](n5cnc6c(N)ncnc65)O[C@@H]4COP(=O)([O-])O[C@@H]2[C@@H]3O)c(=O)[nH]1
- ADP [ADP(3−)]: CHEBI:456216; formula C10H12N5O10P2, charge -3; SMILES Nc1ncnc2c1ncn2[C@@H]1O[C@H](COP(=O)([O-])OP(=O)([O-])[O-])[C@@H](O)[C@H]1O
- phosphate [hydrogenphosphate]: CHEBI:43474; formula HO4P, charge -2; SMILES O=P([O-])([O-])O
- H(+) [hydron]: CHEBI:15378; formula H, charge 1; SMILES [H+]
Reaction SMILES (left to right): NC1=NC2=C(/N=C\N2[C@@H]2O[C@@H]3COP(=O)([O-])O[C@H]4[C@@H](O)[C@H](N5/C=N\C6=C5N=CN=C6N)O[C@@H]4COP(=O)([O-])O[C@@H]2[C@@H]3O)C(=O)N1.NC1=NC=NC2=C1N=CN2[C@@H]1O[C@H](COP(=O)([O-])OP(=O)([O-])OP(=O)([O-])[O-])[C@@H](O)[C@H]1O.[H]O[H]>>NC1=NC2=C(/N=C\N2[C@@H]2O[C@@H]3COP(=O)([O-])O[C@H]4[C@@H](O)[C@H](N5/C=N\C6=C5N=CN=C6N)O[C@@H]4COP(=O)([O-])O[C@@H]2[C@@H]3O)C(=O)N1.NC1=NC=NC2=C1N=CN2[C@@H]1O[C@H](COP(=O)([O-])OP(=O)([O-])[O-])[C@@H](O)[C@H]1O.O=P([O-])([O-])O.[H+]
Status: approved, transport across a membrane, chemically balanced.

Enzymes curated in Swiss-Prot (7 proteins, 7 organisms):
- Homo sapiens (Human): ABCC1, ATP-binding cassette sub-family C member 1 (P33527; physiological direction left-to-right; experimental; PMID:10064732, PMID:39765229)
- Bos taurus (Bovine): ABCC1, ATP-binding cassette sub-family C member 1 (Q8HXQ5; by similarity)
- Canis lupus familiaris (Dog) (Canis familiaris): ABCC1, ATP-binding cassette sub-family C member 1 (Q6UR05; by similarity)
- Gallus gallus (Chicken): ABCC1, Multidrug resistance-associated protein 1 (Q5F364; by similarity)
- Macaca fascicularis (Crab-eating macaque) (Cynomolgus monkey): ABCC1, ATP-binding cassette sub-family C member 1 (Q864R9; by similarity)
- Mus musculus (Mouse): Abcc1, ATP-binding cassette sub-family C member 1 (O35379; by similarity)
- Rattus norvegicus (Rat): Abcc1, ATP-binding cassette sub-family C member 1 (Q8CG09; by similarity)

Literature: PMID:36070769
